Targets molecules of bta-mir-182 involved in the apoptosis signaling pathway
MiRNAs differentially expressed in skeletal muscle of animals with divergent estimated breeding values for beef tenderness. Berna I. G. Kappeler, et al. BMC Mol Biol. 2019;20:1. PMC6317189, F4

Targets molecules of bta-mir-182 involved in the apoptosis signaling pathway. Solid lines indicate a direct connection while broken lines indicate an indirect relationship

Candidate Homo sapiens genes, from OCR of the figure and alias matching: MAP4K4, CASP2, PRKCE, CYCS, CASP9, ROCK1, BCL2, BCL2L11, MRAS, CDK1, CAPN5
